Organism: Saccharomyces cerevisiae
Source: UbiBrowser, known E3 ligase substrates

Substrates (14):
- CDC4 (SCF ubiquitin ligase complex subunit CDC4): PMID 22199232
- CDC6 (AAA family ATPase CDC6): PMID 22199232
- CLB6 (B-type cyclin CLB6): PMID 22199232
- CLN2 (cyclin CLN2): PMID 22199232
- CTF13 (Ctf13p): PMID 22199232
- FAR1 (cyclin-dependent protein serine/threonine kinase inhibiting protein FAR1): PMID 22199232
- GCN4 (amino acid starvation-responsive transcription factor GCN4): PMID 22199232
- HAC1 (transcription factor HAC1): PMID 22199232
- HSL1 (protein kinase HSL1): PMID 22199232
- RCN1 (Rcn1p): PMID 22199232
- SIC1 (cyclin-dependent protein serine/threonine kinase inhibiting protein SIC1): PMID 9285816
- STE5 (Ste5p): PMID 22199232
- SWI5 (DNA-binding transcription factor SWI5): PMID 22199232
- TEC1 (Tec1p): PMID 22199232

E3 family: Other
E3 ubiquitin ligase: CDC4 (SCF ubiquitin ligase complex subunit CDC4)
